MNXR126051: Formation of Glutaconyl Coenzyme A

Reaction: glutaryl-CoA (MNXM1104451) + FAD (MNXM1364149) = FADH2 (MNXM1105762) + 2 H(+) (MNXM1) + (2E)-glutaconyl-CoA (MNXM725881)
Mass and charge balanced.
Compounds:
- glutaryl-CoA (MNXM1104451; chebi:57378), C26H37N7O19P3S, charge -5, SMILES CC(C)(COP(=O)([O-])OP(=O)([O-])OC[C@H]1O[C@@H](N2C=NC3=C2N=CN=C3N)[C@H](O)[C@@H]1OP(=O)([O-])[O-])[C@@H](O)C(=O)NCCC(=O)NCCSC(=O)CCCC(=O)[O-]
- FAD (MNXM1364149; chebi:57692), C27H33N9O15P2, charge 0, SMILES CC1=CC2=C(C=C1C)N(C[C@H](O)[C@H](O)[C@H](O)COP(=O)(O)OP(=O)(O)OC[C@H]1O[C@@H](N3C=NC4=C3N=CN=C4N)[C@H](O)[C@@H]1O)C1=NC(=O)NC(=O)C1=N2
- FADH2 (MNXM1105762; chebi:58307), C27H33N9O15P2, charge -2, SMILES CC1=CC2=C(C=C1C)N(C[C@H](O)[C@H](O)[C@H](O)COP(=O)([O-])OP(=O)([O-])OC[C@H]1O[C@@H](N3C=NC4=C3N=CN=C4N)[C@H](O)[C@@H]1O)C1=C(N2)C(=O)NC(=O)N1
- H(+) (MNXM1; mnx:PROTON), H, charge 1, SMILES [H+]
- (2E)-glutaconyl-CoA (MNXM725881; chebi:57353), C26H35N7O19P3S, charge -5, SMILES CC(C)(COP(=O)([O-])OP(=O)([O-])OC[C@H]1O[C@@H](N2C=NC3=C2N=CN=C3N)[C@H](O)[C@@H]1OP(=O)([O-])[O-])[C@@H](O)C(=O)NCCC(=O)NCCSC(=O)/C=C/CC(=O)[O-]

The same reaction in each source database:
- BiGG GLUTACOAm (Formation of Glutaconyl Coenzyme A): Flavin adenine dinucleotide reduced + Glutaconyl Coenzyme A = Flavin adenine dinucleotide oxidized + Glutaryl-CoA mitochondria
- BiGG TD2GLTRCOAm (Acyl Coenzyme A Dehydrogenase for Glutaryl Coenzyme A, Forming Trans-Delta-2-Glutaryl Coenzyme A): Flavin adenine dinucleotide reduced + Trans-Delta-2-Glutaryl Coenzyme A = Flavin adenine dinucleotide oxidized + Glutaryl-CoA mitochondria
- ModelSEED rxn12264 (GLUTARYL-COA-DEHYDROG-RXN; glutaryl-coa dehydrogenase; reac_372): FAD + Glutaryl-CoA = FADH2 + Glutaconyl-1-CoA
- ModelSEED rxn33609 (GLUTARYL-COA-DEHYDROG-RXN; glutaryl-coa dehydrogenase; rxn336_m): FAD + Glutaryl-CoA = FADH2 + Glutaconyl-1-CoA
- VMH GLUTCOADH: h + Flavin adenine dinucleotide oxidized + glutaryl-CoA(5-) => Flavin adenine dinucleotide reduced + Glutaconoyl-CoA
